MNXR153643: 4-galactosyl-N-acetylglucosaminide 3-alpha-L-fucosyltransferase

Reaction: GDP + V3Fuc,III3Fuc-nLc6Cer = GDP-L-fucose + beta-D-Gal-(1->4)-[alpha-L-Fuc-(1->3)]-beta-D-GlcNAc-(1->3)-beta-D-Gal-(1->4)-beta-D-GlcNAc-(1->3)-beta-D-Gal-(1->4)-beta-D-Glc-(1<->1')-Cer
Not balanced or not checked.
Compounds:
- GDP (MNXM1103287; keggG:G10620)
- V3Fuc,III3Fuc-nLc6Cer (MNXM13386; keggG:G00090)
- GDP-L-fucose (MNXM731357; keggG:G10615)
- beta-D-Gal-(1->4)-[alpha-L-Fuc-(1->3)]-beta-D-GlcNAc-(1->3)-beta-D-Gal-(1->4)-beta-D-GlcNAc-(1->3)-beta-D-Gal-(1->4)-beta-D-Glc-(1<->1')-Cer (MNXM7896; chebi:90360), C50H83N3O37*2, charge 0, SMILES [*]C(=O)N[C@@H](CO[C@@H]1O[C@H](CO)[C@@H](O[C@@H]2O[C@H](CO)[C@H](O)[C@H](O[C@@H]3O[C@H](CO)[C@@H](O[C@@H]4O[C@H](CO)[C@H](O)[C@H](O[C@@H]5O[C@H](CO)[C@@H](O[C@@H]6O[C@H](CO)[C@H](O)[C@H](O)[C@H]6O)[C@H](O[C@@H]6O[C@@H](C)[C@@H](O)[C@@H](O)[C@@H]6O)[C@H]5NC(C)=O)[C@H]4O)[C@H](O)[C@H]3NC(C)=O)[C@H]2O)[C@H](O)[C@H]1O)[C@@H]([*])O
EC numbers: 2.4.1.-; 2.4.1.152 (4-galactosyl-N-acetylglucosaminide 3-alpha-L-fucosyltransferase); 2.4.1.65 (3-galactosyl-N-acetylglucosaminide 4-alpha-L-fucosyltransferase)

The same reaction in each source database:
- KEGG R06221: GDP-L-fucose + V3Fuc-nLc6Cer <=> GDP + V3Fuc,III3Fuc-nLc6Cer
